Organism: Saccharomyces cerevisiae S288C
Source: Gene Ontology annotations (SGD)

Targets (1):
- PDS1 (S000002520), securin: target of protein serine/threonine kinase activity, direct assay, during or as part of DNA damage checkpoint signaling, PMID 11390356

Protein: CHK1
Regulator gene: S000000478, serine/threonine protein kinase CHK1
